glyoxylate cycle

Organism: Saccharomyces cerevisiae S288C
Source: YeastPathways SGD 22.5

Reaction steps:
1. cis-aconitate + H2O <=> D-threo-isocitrate (EC 4.2.1.3; ACONITATEHYDR-RXN)
   enzyme: aconitate hydratase, encoded by ACO1 (YLR304C), ACO2 (YJL200C)
   follows step 6
2. D-threo-isocitrate => glyoxylate + succinate (EC 4.1.3.1; ISOCIT-CLEAV-RXN)
   enzyme: isocitrate lyase, encoded by ICL1 (YER065C)
3. acetyl-CoA + H2O + glyoxylate => H+ + (S)-malate + coenzyme A (EC 2.3.3.9; MALSYN-RXN)
   enzyme: malate synthase, encoded by MLS1 (YNL117W); evidence: experimental, PMID 1454530
   enzyme: malate synthase, encoded by DAL7 (YIR031C); evidence: experimental, PMID 8462696
4. (S)-malate + NAD+ <=> oxaloacetate + NADH + H+ (EC 1.1.1.37; MALATE-DEH-RXN)
   enzyme: peroxisome malate dehydrogenase, encoded by MDH3 (YDL078C)
   enzyme: mitochondrial malate dehydrogenase, encoded by MDH1 (YKL085W)
   enzyme: cytosolic malate dehydrogenase, encoded by MDH2 (YOL126C)
5. oxaloacetate + acetyl-CoA + H2O => H+ + citrate + coenzyme A (EC 2.3.3.3, 2.3.3.16, 2.3.3.1; CITSYN-RXN)
   enzyme: citrate synthase, encoded by CIT2 (YCR005C), CIT3 (YPR001W), CIT1 (YNR001C)
6. citrate <=> cis-aconitate + H2O (EC 4.2.1.3; ACONITATEDEHYDR-RXN)
   enzyme: aconitate hydratase, encoded by ACO1 (YLR304C), ACO2 (YJL200C)

Genes (11): ACO1, ACO2, ICL1, MLS1, DAL7, MDH3, MDH1, MDH2, CIT2, CIT3, CIT1

Identifier: GLYOXYLATE-BYPASS
Synonyms: glyoxylate bypass; glyoxylate shunt
Pathway class: Generation of Precursor Metabolites and Energy
Part of: superpathway of TCA cycle and glyoxylate cycle
Linked pathways: (S)-malate -> TCA cycle, aerobic respiration; oxaloacetate -> gluconeogenesis I; succinate -> TCA cycle, aerobic respiration; glyoxylate -> glycine biosynthesis III
Evidence: experimental
References: PMID 12455685, 15975908, 11452311

Summary:
The glyoxylate cycle, also called the glyoxylate shunt, is present in fungi, plants, and bacteria, but not in mammals. The cycle is essential for growth on two-carbon compounds such as ethanol and acetate, and plays an anaplerotic role in the provision of precursors for biosynthesis. The glyoxylate cycle is comprised of many of the same reactions as the TCA cycle, but it does not include the two decarboxylation reactions. As a result, two-carbon substrates, which enter the cycle as acetyl-CoA, can be converted to four-carbon compounds, which in turn can be further metabolized to create sugars and other essential organic compounds. 

Although several of the reactions of the glyoxylate and TCA cycle are identical, many of them are catalyzed by different isozymes in different cellular compartments. The glyoxylate cycle occurs in the peroxisome and cytoplasm, while the TCA cycle occurs in the mitochondria. Utilization of two-carbon compounds by yeast also requires the TCA cycle and gluconeogenesis, which are coordinately regulated with the glyoxylate cycle. The succinate provided by the glyoxylate cycle enters the TCA cycle where it is converted to malate; malate then reenters the cytoplasm where it is converted to oxaloacetate and eventually to glucose via gluconeogenesis.

The key enzymes of the glyoxylate cycle, isocitrate lyase and malate synthase, as well as malate dehydrogenase, are regulated in yeast in response to the carbon source of the growth medium. Synthesis of these enzymes is repressed in cells grown on glucose and derepressed in media lacking glucose (as reported in [PMID 5345986].

Although S. cerevisiae is rarely found in human hosts, phagocytosis of S. cerevisiae by mammalian macrophages results in the induction of genes encoding glyoxylate cycle enzymes; this is thought to be a response to the nutrient-poor environment of the phagolysosome [PMID 12455685, 11452311].
